A biochemical reaction

Equation:
L-Ornithine + 2-Oxoglutarate <=> L-Glutamate 5-semialdehyde + L-Glutamate

Compounds:
* L-Glutamate (C00025, C5H9NO4)
* 2-Oxoglutarate (C00026, C5H6O5)
* L-Ornithine (C00077, C5H12N2O2)
* L-Glutamate 5-semialdehyde (C01165, C5H9NO3)

Substrate-product pairs:
* L-Glutamate / 2-Oxoglutarate (RC00006)
* L-Ornithine / L-Glutamate 5-semialdehyde (RC00062)

Pathways:
* Arginine and proline metabolism (map00330)
* Metabolic pathways (map01100)
* Biosynthesis of secondary metabolites (map01110)

Modules:
* Proline metabolism (M00972)

Name of this reaction: L-ornithine:2-oxo-acid aminotransferase
KEGG reaction R00667

Enzymes:
* ornithine aminotransferase (EC 2.6.1.13)

Orthologs:
* ornithine--oxo-acid transaminase (rocD, OAT, K00819): human OAT; budding yeast CAR2; Arabidopsis DELTA-OAT

Cross-references:
* RHEA: 25163
